MNXR150383: amino acid:2-oxo-acid aminotransferase

Reaction: Aliphatic oxo acid + Amino acid = a 2-oxo acid + Homoamino acid
Not balanced or not checked.
Compounds:
- Aliphatic oxo acid (MNXM4471; chebi:80996), C3H3O3*, charge 0, SMILES [*]CC(=O)C(=O)O
- Amino acid (MNXM735845; keggC:C00045), C2H4NO2*, charge 0, SMILES [*]C(N)C(=O)O
- a 2-oxo acid (named as in the source reaction)
- Homoamino acid (MNXM7436; chebi:80997), C3H6NO2*, charge 0, SMILES [*]CC(N)C(=O)O
EC numbers: 2.6.1.-

The same reaction in each source database:
- KEGG R08683 (amino acid:2-oxo-acid aminotransferase): Aliphatic oxo acid + Amino acid <=> Homoamino acid + 2-Oxo acid
